Organism: Homo sapiens

Complexes listed under this subunit:
- [this subunit] homodimer complex: [this subunit] x2 [CORUM, PDB; PMID 16556730; PDB:4i18]
- PR -[this subunit] complex: PRL, [this subunit] [CORUM, Compleat, PDB; PMID 16556730; PDB:3d48, PDB:3ncb, PDB:3nce, PDB:3ncf, PDB:3ncc, PDB:3mzg, PDB:3n06, PDB:3n0p]

Subunit: PRLR